Curated chemical-gene interactions, Comparative Toxicogenomics Database
Organism: Sus scrofa

Effects on cell and tissue processes:
- [deoxynivalenol affects carboxylic acid metabolic process] which affects the abundance of the compound, in Jejunum, Enterocytes, Cell Line (PMID 37257635)

Compound: glycolic acid (MeSH C031149)
